Reaction: diphosphate + O-[S-(4-hydroxybenzyl)pantetheine-4'-phosphoryl]serine residue + AMP = 4-hydroxybenzoate + ATP + ACP
Not balanced or not checked.
Compounds:
- diphosphate (MNXM11; chebi:33019), HO7P2, charge -3, SMILES [H]OP(=O)([O-])OP(=O)([O-])[O-]
- O-[S-(4-hydroxybenzyl)pantetheine-4'-phosphoryl]serine residue (MNXM166385; chebi:138321), C21H29N3O10PS*2, charge -1, SMILES [*]N[C@@H](COP(=O)([O-])OCC(C)(C)[C@@H](O)C(=O)NCCC(=O)NCCSC(=O)C1=CC=C(O)C=C1)C([*])=O
- AMP (MNXM728294; chebi:456215), C10H12N5O7P, charge -2, SMILES NC1=NC=NC2=C1N=CN2[C@@H]1O[C@H](COP(=O)([O-])[O-])[C@@H](O)[C@H]1O
- 4-hydroxybenzoate (MNXM164; chebi:17879), C7H5O3, charge -1, SMILES O=C([O-])C1=CC=C(O)C=C1
- ATP (MNXM3; chebi:30616), C10H12N5O13P3, charge -4, SMILES NC1=NC=NC2=C1N=CN2[C@@H]1O[C@H](COP(=O)([O-])OP(=O)([O-])OP(=O)([O-])[O-])[C@@H](O)[C@H]1O
- ACP (MNXM740696; seedM:cpd11493)

The same reaction in each source database:
- ModelSEED: ATP + 4-Hydroxybenzoate + ACP = PPi + AMP + 4-Hydroxybenzoyl-pks15

Names: 4-hydroxybenzoate adenylyltransferase FadD22
EC numbers: 6.2.1.50 (4-hydroxybenzoate adenylyltransferase FadD22)
Source identifiers: ModelSEED rxn47226
MetaNetX MNXR187336
